MNXR151342: arsenate reductase (glutathione/glutaredoxin)

Reaction: arsenate + 2 H(+) + glutathione + a reduced glutaredoxin = arsenous acid + a [glutaredoxin]-glutathione disulfide + H2O
Mass and charge balanced.
Compounds:
- arsenate (MNXM1137656; chebi:48597), HAsO4, charge -2, SMILES [H]O[As](=O)([O-])[O-]
- H(+) (MNXM1; mnx:PROTON), H, charge 1, SMILES [H+]
- glutathione (MNXM490899; chebi:57925), C10H16N3O6S, charge -1, SMILES [NH3+][C@@H](CCC(=O)N[C@@H](CS)C(=O)NCC(=O)[O-])C(=O)[O-]
- a reduced glutaredoxin (MNXM738115; metacycM:Red-Glutaredoxins), C10H15N5O4S2*4, charge 0, SMILES [*]NC(=O)C(CS)NC(=O)C([*])NC(=O)C([*])NC(=O)C(CS)N[*]
- arsenous acid (MNXM739275; chebi:49900), H3AsO3, charge 0, SMILES [H]O[As](O[H])O[H]
- a [glutaredoxin]-glutathione disulfide (MNXM743900; metacycM:Grx-GSH-dithiol), C20H29N8O10S3*4, charge -1, SMILES [*]NC(=O)C(CS)NC(=O)C([*])NC(=O)C([*])NC(=O)C(CSSC[C@H](NC(=O)CC[C@H]([NH3+])C(=O)[O-])C(=O)NCC(=O)[O-])N[*]
- H2O (WATER; mnx:WATER), H2O, charge 0, SMILES [H]O[H]
EC numbers: 1.20.4.1 (arsenate reductase (glutathione/glutaredoxin))

The same reaction in each source database:
- MetaCyc RXN-982: arsenate + glutathione + a reduced glutaredoxin + 2 H+ => arsenous acid + a [glutaredoxin]-glutathione disulfide + H2O
